# Stromelysin-3 (gene MMP11, UniProt P24347, HMDBP07802, locus 22q11.2|22q11.23); also called MMP-11, Matrix metalloproteinase-11, SL-3, ST3

Organism: Homo sapiens
EC: 3.4.24.-
Location: Secreted; extracellular space; extracellular matrix (Probable)
General function: Involved in metalloendopeptidase activity
Specific function: May play an important role in the progression of epithelial malignancies
Domains: Hemopexin (PF00045), Peptidase_M10 (PF00413)

## Associated metabolites
Calcium; Marimastat (PMID 10852638, 10669951)

## Gene Ontology
Component: extracellular matrix; extracellular region part
Function: cation binding; metalloendopeptidase activity; endopeptidase activity; metallopeptidase activity; peptidase activity, acting on l-amino acid peptides; peptidase activity; calcium ion binding; zinc ion binding; transition metal ion binding; hydrolase activity; catalytic activity; binding; metal ion binding; ion binding
Process: macromolecule metabolic process; metabolic process; protein metabolic process; proteolysis

## References
PMID 15489334, PMID 16959974, PMID 1701851, PMID 7657606, PMID 7746327